A compound

Properties
- Formula: C36H38N2O6
- Exact mass: 594.2730
- Mol weight: 594.69

Classification
- Phytochemical compounds > Alkaloids > Alkaloids derived from tyrosine > Isoquinoline alkaloids

This compound is Isochondrodendrine.
KEGG compound C09543

Cross-references
- CAS: 477-62-3
- PubChem: 11734
- ChEBI: 5996
- KNApSAcK: C00001870
- J-GLOBAL: J37.073H
